SDZ FOX 988
Rattus norvegicus, Comparative Toxicogenomics Database, MeSH C094089

SDZ FOX 988 results in increased expression of mRNA:
- Acox1, Adh1c, Clu, Cox4i1, Ctsl, Mt1a, Nme1, Pgk1, Rpl13a, Rpl6, Rps9, Tat, Tmsb10, Tp53, Uox (PMID 19234235)

SDZ FOX 988 results in decreased expression of mRNA:
- Esr1, Il18, Ldlr, Prkcb, Slc10a1, Slc22a3 (PMID 19234235)
